DSN1 (SGD:S000001449)
GO-CAM causal activity model. Organism: Saccharomyces cerevisiae S288C.

Annotated activities:
- DSN1 acts in spindle attachment to meiosis I kinetochore [genetic interaction: PMID 23861669]
- DSN1 acts in chromosome segregation [direct assay: PMID 12455957]
- DSN1 has no recorded molecular function [no data found: GO_REF:0000015]
Other statements:
- DSN1 (located in kinetochore) [direct assay: PMID 24402315]
- DSN1 (located in spindle pole) [direct assay: PMID 12455957]
- DSN1 (part of MIS12/MIND type complex) [direct assay: PMID 14633972]